Zopolrestat (USAN/INN)
KEGG drug D02328
Also called: Alond (TN)

Properties
* Formula: C19H12F3N3O3S
* Exact mass: 419.0551
* Mol weight: 419.38

Efficacy
* Antidiabetic, Aldose reductase inhibitor

Targets
* AKR1B1

Pathways of the targets
* Fructose and mannose metabolism (hsa00051)
* Galactose metabolism (hsa00052)

Class
* Antidiabetic agent
* DG01882  Aldose reductase inhibitor

Classification
* Drug groups > Antidiabetic agent > DG01882  Aldose reductase inhibitor
* Target-based classification of drugs > Enzymes > Oxidoreductases (EC1) > Dehydrogenases > AKR1B1

Comment
* Same as: C01865

Cross-references
* CAS: 110703-94-1
* PubChem: 7849387
* ChEBI: 46609
* PDB-CCD: ZST[PDBj]
* LigandBox: D02328
* NIKKAJI: J360.579E
